Serine/threonine-protein kinase PRP4 homolog (gene PRPF4B, UniProt Q13523, HMDBP01287, locus 6p25.2); also called PRP4 kinase, PRP4 pre-mRNA-processing factor 4 homolog

Organism: Homo sapiens
Type: enzyme
EC: 2.7.11.1
Location: Nucleus
General function: Involved in protein kinase activity
Specific function: Has a role in pre-mRNA splicing. Phosphorylates SF2/ASF
Domains: Pkinase (PF00069)

Associated metabolites
Adenosine triphosphate; ADP

Gene Ontology
Function: kinase activity; atp binding; protein serine/threonine kinase activity; adenyl ribonucleotide binding; adenyl nucleotide binding; purine nucleoside binding; nucleoside binding; transferase activity, transferring phosphorus-containing groups; transferase activity; catalytic activity; protein kinase activity; binding
Process: cellular metabolic process; phosphorus metabolic process; phosphate metabolic process; phosphorylation; metabolic process; protein amino acid phosphorylation

References
PMID 14574404, PMID 14702039, PMID 15489334, PMID 15592455, PMID 19608861, PMID 18669648, PMID 19690332, PMID 15302935, PMID 17081983, PMID 17924679, PMID 19413330, PMID 16964243, PMID 18083107, PMID 16959974, PMID 15951569, PMID 19534553, PMID 9628581, PMID 17389395, PMID 19007248, PMID 17344846, PMID 16565220, PMID 11418604, PMID 12077342, PMID 9102632, PMID 11991638